L-lysine biosynthesis via DAP pathway in Salmonella schwarzengrund (strain CVM19633)

Class: Amino-acid biosynthesis

Sub-pathway: (S)-tetrahydrodipicolinate from L-aspartate
Step 3 of 4: 4-hydroxy-tetrahydrodipicolinate synthase, gene dapA (SeSA_A2723), UniProt B4TR62, EC 4.3.3.7
  L-aspartate 4-semialdehyde + pyruvate = (2S,4S)-4-hydroxy-2,3,4,5-tetrahydrodipicolinate + H2O + H(+) [RHEA:34171]
  Location: Cytoplasm
  Function: Catalyzes the condensation of (S)-aspartate-beta-semialdehyde [(S)-ASA] and pyruvate to 4-hydroxy-tetrahydrodipicolinate (HTPA).
  Evidence for the pathway: by sequence model
Step 4 of 4: 4-hydroxy-tetrahydrodipicolinate reductase, gene dapB (SeSA_A0070), UniProt B4TWQ6, EC 1.17.1.8
  (S)-2,3,4,5-tetrahydrodipicolinate + NAD(+) + H2O = (2S,4S)-4-hydroxy-2,3,4,5-tetrahydrodipicolinate + NADH + H(+) [RHEA:35323]
  (S)-2,3,4,5-tetrahydrodipicolinate + NADP(+) + H2O = (2S,4S)-4-hydroxy-2,3,4,5-tetrahydrodipicolinate + NADPH + H(+) [RHEA:35331]
  Location: Cytoplasm
  Function: Catalyzes the conversion of 4-hydroxy-tetrahydrodipicolinate (HTPA) to tetrahydrodipicolinate.
  Evidence for the pathway: by sequence model

Sub-pathway: LL-2,6-diaminopimelate from (S)-tetrahydrodipicolinate (succinylase route)
Step 1 of 3: 2,3,4,5-tetrahydropyridine-2,6-dicarboxylate N-succinyltransferase, gene dapD (SeSA_A0237), UniProt B4TXR8, EC 2.3.1.117
  (S)-2,3,4,5-tetrahydrodipicolinate + succinyl-CoA + H2O = (S)-2-succinylamino-6-oxoheptanedioate + CoA [RHEA:17325]
  Location: Cytoplasm
  Evidence for the pathway: by sequence model
Step 3 of 3: Succinyl-diaminopimelate desuccinylase, gene dapE (SeSA_A2716), UniProt B4TR55, EC 3.5.1.18
  N-succinyl-(2S,6S)-2,6-diaminopimelate + H2O = (2S,6S)-2,6-diaminopimelate + succinate [RHEA:22608]
  Cofactors: Zn(2+), Co(2+)
  Function: Catalyzes the hydrolysis of N-succinyl-L,L-diaminopimelic acid (SDAP), forming succinate and LL-2,6-diaminopimelate (DAP), an intermediate involved in the bacterial biosynthesis of lysine and meso-diaminopimelic acid, an essential component of bacterial cell walls.
  Evidence for the pathway: by sequence model

Sub-pathway: DL-2,6-diaminopimelate from LL-2,6-diaminopimelate
Step 1 of 1: Diaminopimelate epimerase, gene dapF (SeSA_A4157), UniProt B4TNV9, EC 5.1.1.7
  (2S,6S)-2,6-diaminopimelate = meso-2,6-diaminopimelate [RHEA:15393]
  Location: Cytoplasm
  Function: Catalyzes the stereoinversion of LL-2,6-diaminopimelate (L,L-DAP) to meso-diaminopimelate (meso-DAP), a precursor of L-lysine and an essential component of the bacterial peptidoglycan.
  Evidence for the pathway: by sequence model
